Reaction: (enterobacterial common antigen)x4 undecaprenyl-diphosphate (MNXM1137712) + 2 H(+) (MNXM1) + Core oligosaccharide lipid A (MNXM47647) = undecaprenyl diphosphate (MNXM1364680) + (enterobacterial common antigen)x4 core oligosaccharide lipid A (MNXM741410)
Mass and charge balanced.

The same reaction in each source database:
- BiGG: (enterobacterial common antigen)x4 core oligosaccharide lipid A + H+ + Undecaprenyl diphosphate = Core oligosaccharide lipid A + (enterobacterial common antigen)x4 undecaprenyl-diphosphate

Names: Enterobacterial common antigen (x4) O-antigen ligase (periplasm)

Source identifiers: BiGG ECA4OALpp
MetaNetX MNXR142825
